Rfc1 (MGI:MGI:97891)
Organism: Mus musculus
Type: Gene Ontology causal activity model

Other statements:
- Rfc1 (located in nucleus) [direct assay: PMID 11555636]